# plexin
Organism: Homo sapiens
Source: Matrisome, functional category of intercellular communication
Parent category: receptor

Members (10):
1. , PLXNA1, PLXNA2, PLXNA3, PLXNA4, PLXNB1, PLXNB2, PLXNB3, PLXNC1, PLXND1